References for The Molecule Against Microbes A (MamA) Family (TC 1.A.70)
============================================================

Fedders, H., M. Michalek, J. Grötzinger, and M. Leippe. (2008). An exceptional salt-tolerant antimicrobial peptide derived from a novel gene family of haemocytes of the marine invertebrate Ciona intestinalis. Biochem. J. 416: 65-75.